Kinetic measurements of one enzymatic reaction
Agaricus bisporus: monophenol monooxygenase (EC 1.14.18.1), PPO2 (O42713). Source: Kinetic evaluation of catalase and peroxygenase activities of tyrosinase (PMID 15350140).
  - forward direction; rate law Michaelis-Menten; pH 7, 25 °C; concentration(p-Fluorophenol) 0.000117 M, concentration(unknown compound) 1.35e-07 M, Vmax 2.7e-08 M s^-1, Km(p-Fluorophenol) 1.4e-05 M, concentration(H2O2) 4.96e-05 M

Reaction: H2O2 + p-Fluorophenol <-> H2O + 4-Fluorocatechol (SABIO-RK)